Text mining of the figure suggests these Homo sapiens genes: L1CAM, RPS10, PSMD6, ERVW-4, PSMD13, RPS11, RBM10

Caption: In this model, the gene stochastically switches between three states: two active states, S10 and S11, and one inactive state S0. Gene activation occurs in two steps, initially by the binding of transcription factors (at rate , reversible at rate ), and then as a secondary step by the binding and pause of the mRNA polymerase (at rate ). Transitions from S11 to S0 also occur at rate , due to detachment of both the transcriptional factors and polymerase. Transcription of nascent mRNA (at rate ) occurs only in state S11 and results in immediate transition to state S10. Nascent mRNA mature at rate , and are subsequently translated into protein at rate . Degradation of mRNA and protein occur with rates and , respectively. We verify our pathway reporter method on three variations of the multiscale model. First, we assume all reactions are first-order Poisson processes (Case (2) in the main text). We then incorporate further details of the mRNA maturation process, where nascent mRNA occurs after a fixed amount of time (Case (3)). Finally, we incorporate features of the cell-cycle such as gene replication, dosage compensation, cell division, and cell-cycle length variability, as well as incorporating more realistic Erlang distributed maturation times (Case (4)).
Paper: Pathway dynamics can delineate the sources of transcriptional noise in gene expression. Lucy Ham, et al. eLife. 2021;10:e69324. PMC8608387, F6
Pathway figure: Multiscale model of transcriptional bursting with additional features of the cell cycle
